Organism: Escherichia coli
Category: Signaling

Reactions and transport
1. RNA polymerase sigma 70 (rpoC, rpoB, rpoA, rpoD) => RNA polymerase sigma 70 (rpoC, rpoB, rpoA, rpoD) (the change is not specified)
2. RNA polymerase sigma 70 (rpoC, rpoB, rpoA, rpoD) => Promoter + RNA polymerase sigma 70 (rpoC, rpoB, rpoA, rpoD)

Proteins
DNA-directed RNA polymerase subunit beta (rpoB, P0A8V2); DNA-directed RNA polymerase subunit beta' (rpoC, P0A8T7); RNA polymerase, sigma 70 (sigma D) factor (rpoD, P00579); DNA-directed RNA polymerase subunit alpha (rpoA, P0A7Z4)

Description
The pyrimidine biosynthesis operon consists of the genes pyrB and pyrI. This is a bicistronic operon. The operon transcription is negatively regulated by the intracellullar levels of UTP. The higher the UTP levels, the less expressiong of the operon

References
PMID 6300835

Pathway: Operon: Pyrimidine Biosynthesis (SMP0002272, PW002340)